A compound

Reactions:
* Acetyl-CoA + this compound <=> CoA + [alpha-Tubulin]-N6-acetyl-L-lysine (R04192, EC 2.3.1.108)

Name of this compound: [alpha-Tubulin]-L-lysine
KEGG compound C03318
